Curated chemical-gene interactions, Comparative Toxicogenomics Database
Organism: Bos taurus

Interactions in context:
- the compound binds to and results in decreased activity of HRH1 protein (PMID 12669185)

Compound: dimethylhistaprodifen (MeSH C118996)
